# VCP-NPL4-UFD1 AAA ATPase complex
Organism: Homo sapiens
Complex Portal accession: CPX-137
Assembly: Heterooctomer

A type II AAA ATPase that is involved in the dislocation/extraction step of retrotranslocation of misfolded proteins from the endoplasmic reticulum (ER) into the cytosol where they are polyubiquitinated and degraded by the proteasome as part of the ER-associated protein degradation (ERAD) pathway.

Properties: The AAA+ ATPase VCP is essential to a wide range of cellular functions which are regulated by ubiquitination, extracting its substrate proteins from cellular structures or multiprotein complexes in an ATP hydrolysis-dependent process. Substrate-recruiting components determine the specificity of each complex. NPLOC4 and UFD1L form an adaptor sub-complex called "UN" which subsequently binds VCP. Six VCP protomers form a homohexamer with two planar ATPase rings stacked on top of each other. In the 6:1:1 stoichiometry, the UN sub-complex adaptor can adopt either a single-binding-site or a two-binding-site conformation relative to the VCP hexamer ring, displaying either two or one p97 N-terminal domain interactions respectively. The VCP-NPLOC4-UFD1L complex adopts multiple conformations upon nucleotide binding. It is unclear whether 1 or 3 UN subcomplexes bind to the VCP hexamer. MW ~623 kDa

Gene Ontology: ribonucleotide binding (GO:0032553); VCP-NPL4-UFD1 AAA ATPase complex (GO:0034098); retrograde protein transport, ER to cytosol (GO:0030970); polyubiquitin binding (GO:0031593); ERAD pathway (GO:0036503)

Components:
1. VCP (Transitional endoplasmic reticulum ATPase, UniProt P55072), 6 copies
2. NPLOC4 (Nuclear protein localization protein 4 homolog, UniProt Q8TAT6), 1 copy
3. UFD1 (Ubiquitin recognition factor in ER-associated degradation protein 1, UniProt Q92890), 1 copy

EC: 3.6.4.6
Rhea reactions: RHEA:13065
Reactome: R-HSA-5654992
PDB structures: 5b6c
Evidence: physical interaction evidence used in manual assertion (ECO:0000353); intact:EBI-7931325
References: PMID 17202270, PMID 10811609, PMID 22232657, PMID 12847084, PMID 11740563, PMID 23226521